Pathway figure: Schematic presentation of the proposed TGFB signaling alteration that promotes HNSCC in mice
Paper: Progressive Tumor Formation in Mice with Conditional Deletion of TGF-β Signaling in Head and Neck Epithelia Is Associated with Activation of the PI3k/Akt Pathway. Yansong Bian, et al. Cancer Res. ;69(14):5918-5926. PMC2758611, F6
Automatic matches of the figure's words to Homo sapiens gene names (unchecked): MICE, TGFBR1, TGFBR2, HRAS, SMAD2, SMAD3, PTEN, SMAD4

Caption: A schematic presentation of the proposed TGF-β signaling alteration that promotes HNSCC in mice. In normal cells, TGF-β inhibits cell proliferation through the Smad-dependent pathway. It also induces apoptosis by repressing the PI3K/Akt pathway results in tumor suppression. Decreased Tgfbr1 expression in Tgfbr1 cKO mice leads to increased cell proliferation and cell survival through PTEN independent activation of the PI3K/Akt pathway. DMBA treatment, which causes H-ras mutation as well as other mechanisms, may also play an important role in Akt activation. Decreased TGFBR1 can also increase TGF-β1 in tumor stroma by as yet unidentified mechanisms, which leads to increased invasion, angiogenesis, and inflammation, as well as immune suppression through the paracrine effect of TGF-β. In summary, inactivation of TGF-β signaling, in the context of ras mutations and aberrant activation of the PI3K/Akt pathway and accompanied by increased paracrine effect of TGF-β, switches TGF-β signaling from tumor suppression in normal cells to tumor promotion in head and neck carcinogenesis of Tgfbr1 cKO mice.
